Pathway: AMP biosynthesis via salvage pathway
Organism: Marinobacter nauticus (strain ATCC 700491 / DSM 11845 / VT8) (Marinobacter aquaeolei)

Class: Purine metabolism

Sub-pathway: AMP from ADP
Step 1 of 1: Adenylate kinase, gene adk (Maqu_2232), UniProt A1U2U2, EC 2.7.4.3
  AMP + ATP = 2 ADP [RHEA:12973]
  Location: Cytoplasm
  Evidence for the pathway: by sequence model

Sub-pathway: AMP from adenine
Step 1 of 1: Adenine phosphoribosyltransferase, gene apt (Maqu_2814), UniProt A1U4H0, EC 2.4.2.7
  AMP + diphosphate = 5-phospho-alpha-D-ribose 1-diphosphate + adenine [RHEA:16609]
  Location: Cytoplasm
  Evidence for the pathway: by sequence model
